MNXR171665: reaction in the MetaNetX namespace

Reaction: a cytidine in rRNA (MNXM1091171) + S-adenosyl-L-methionine (MNXM1363767) = a 5-methylcytidine in rRNA (MNXM1091172) + S-adenosyl-L-homocysteine (MNXM1102167)
Not balanced or not checked.
Compounds:
- a cytidine in rRNA (MNXM1091171; rheaG:15836)
- S-adenosyl-L-methionine (MNXM1363767; chebi:59789), C15H23N6O5S, charge 1, SMILES C[S+](CC[C@H]([NH3+])C(=O)[O-])C[C@H]1O[C@@H](N2C=NC3=C2N=CN=C3N)[C@H](O)[C@@H]1O
- a 5-methylcytidine in rRNA (MNXM1091172; rheaG:15837)
- S-adenosyl-L-homocysteine (MNXM1102167; chebi:57856), C14H20N6O5S, charge 0, SMILES NC1=NC=NC2=C1N=CN2[C@@H]1O[C@H](CSCC[C@H]([NH3+])C(=O)[O-])[C@@H](O)[C@H]1O

The same reaction in each source database:
- Rhea 61484: a cytidine in rRNA + S-adenosyl-L-methionine = a 5-methylcytidine in rRNA + S-adenosyl-L-homocysteine + H(+)
